Inhibition of lysyl oxidase
Key event 1463, AOP-Wiki

Level of organisation: Cellular
Upstream events: Thiol group of chemicals interact with sulfuhydryl groups of proteins to form thiol adducts
Downstream events: Reduction of collagen crosslinking

Part of:
- Inhibition of lysyl oxidase leading to enhanced chronic fish toxicity (AOP 242, as key event)